SynGO synapse annotation of Cnr1
Organism: Mus musculus
Type: Gene Ontology causal activity model
Rationale: Figure 1C,D: Depolarization of CA1 postsynaptic pyramidal neurons mobilizes endocannabinoids, which retrogradely activate presynaptic CB1 receptors, transiently decreasing GABAergic inhibitory neurotransmission (depolarization-induced suppression of inhibition or DSI) or glutamatergic excitatory neurotransmission (depolarization-induced suppression of excitation or DSE). DSI is lost in CB1 knockout mice (Figure 1C,D). Additionally, DSE is lost in CB1 knockout mice (Figure 8A of Ohno-Shosaku, T. et al (2002) J Neurosci, 22(10), 3864-3872). Figure 3: In addition, evidence is shown that presynaptic N-Type Ca2+ channels are required for endocannabinoid signaling. DSI is occluded by a specific antagonist of N-type channels, ω-conotoxin GVIA, indicating a presynaptic requirement for N-type calcium channels in the regulation of GABAergic transmission by cannabinoids. Conversely, blocking P/Q-type channels results in increased DSI (removes a component of GABA release that is insensitive to DSI and therefore modulation of N-type calcium channels by cannabinoids is now very relevant).. Experimental description: Both mice and rats are used. "Transverse hippocampal slices (300 microns) were obtained from Sprague-Dawley rats (P16-30) or C57BL6J mice."; "CB1+/+, CB1+/- and CB1-/- mice were of both genders and varied in age from 6 weeks to 8 months"
Gene products: Cnr1

Annotated activities:
1. activity of Cnr1 [PMID 11516401]
   part of: retrograde trans-synaptic signaling by endocannabinoid (occurs in GABA-ergic synapse (part of hippocampal formation)) [PMID 11516401]

2. activity of Cnr1 [PMID 11516401]
   part of: retrograde trans-synaptic signaling by endocannabinoid (occurs in glutamatergic synapse (part of hippocampal formation)) [PMID 11516401]